Pathway figure: Pathogenic mechanism
Paper: Mechanism of intestinal microbiota disturbance promoting the occurrence and development of esophageal squamous cell carcinoma——based on microbiomics and metabolomics. Xingqiang Huang, et al. BMC Cancer. 2024;24(NA). PMC10885407, F5

Caption: Schematic diagram of the pathogenic mechanism. (A) In the pantothenate and CoA biosynthesis pathways, the boxes represent protein molecules, the circles represent metabolic molecules, and the blue color represents decreases in the levels of substances. (B) Relationships among the gut microbiota, intestinal metabolites, number of peripheral blood cells and ESCC incidence are depicted; blue indicates a decrease, and red indicates an increase
